Caption: The canonical pathway represented by differentially expressed proteins in BALF between sarcoidosis and controls implementing Overlapping Canonical Pathway functionality in IPA. The 293 differentially expressed proteins map to 65 statistically significant canonical pathways. Each canonical pathway is represented as a node. The edges indicated at least two common proteins between the nodes to denote shared biological function. Complex network of pathways with diverse functions including immunological processes, signal transduction by kinases, acute phase response signaling, NRF2-mediated antioxidant response and several metabolic pathways were detected in this analysis.
Paper: Novel protein pathways in development and progression of pulmonary sarcoidosis. Maneesh Bhargava, et al. Sci Rep. 2020;10:13282. PMC7413390, F4
Pathway figure: The canonical pathway represented by differentially expressed proteins in BALF between sarcoidosis and controls implementing Overlapping Canonical Pathway functionality in IPA
